Data on one enzyme class from the literature (BRENDA)
Reaction: ATP + 6-deoxy-6-sulfo-D-fructose = ADP + 6-deoxy-6-sulfo-D-fructose 1-phosphate

Natural substrates and products:
- ATP + 6-deoxy-6-sulfo-D-fructose -> ADP + 6-deoxy-6-sulfo-D-fructose 1-phosphate; Escherichia coli [Denger 2014]

Enzyme: EC 2.7.1.184: sulfofructose kinase.
Class: Transferases > Transferring phosphorus-containing groups > Phosphotransferases with an alcohol group as acceptor
Synonyms: 6-deoxy-6-sulphofructose kinase, b3883, SF kinase, yihV
BRENDA pathways: sulfoquinovose degradation
MetaCyc pathways: sulfoquinovose degradation I; sulfoquinovose degradation VI
Protein:
- Escherichia coli [Denger 2014]
Names used:
- 6-deoxy-6-sulphofructose kinase; Escherichia coli [Denger 2014]
- b3883; Escherichia coli [Denger 2014]
- SF kinase; Escherichia coli [Denger 2014]
- yihV; Escherichia coli [Denger 2014]

References:
[Denger 2014] Denger, K.; Weiss, M.; Felux, A.; Schneider, A.; Mayer, C.; Spiteller, D.; Huhn, T.; Cook, A.; Schleheck, D. Sulphoglycolysis in Escherichia coli K-12 closes a gap in the biogeochemical sulphur cycle (2014), Nature, 507, 114-117.